MNXR119559: DNA ligase (ATP, ADP or GTP)

Reaction: a 5'-phospho-[DNA] + ADP + a [DNA]-3'-hydroxyl = a deoxyribonucleic acid + AMP + phosphate
Mass and charge balanced.
Compounds:
- a 5'-phospho-[DNA] (MNXM14929; metacycM:5-Phospho-DNA), C5H7O9P2*2, charge -3, SMILES [*]OP(=O)([O-])O[C@H]1C[C@H]([*])O[C@@H]1COP(=O)([O-])[O-]
- ADP (MNXM40333; chebi:456216), C10H12N5O10P2, charge -3, SMILES NC1=NC=NC2=C1N=CN2[C@@H]1O[C@H](COP(=O)([O-])OP(=O)([O-])[O-])[C@@H](O)[C@H]1O
- a [DNA]-3'-hydroxyl (MNXM728568; metacycM:3-Hydroxy-Terminated-DNAs), C5H8O6P*2, charge -1, SMILES [*]OP(=O)([O-])OC[C@H]1O[C@@H]([*])C[C@@H]1O
- a deoxyribonucleic acid (MNXM162317; metacycM:DNA-N), C10H14O14P3*4, charge -3, SMILES [*]OP(=O)([O-])OC[C@H]1O[C@@H]([*])C[C@@H]1OP(=O)([O-])OC[C@H]1O[C@@H]([*])C[C@@H]1OP(=O)([O-])O[*]
- AMP (MNXM728294; chebi:456215), C10H12N5O7P, charge -2, SMILES NC1=NC=NC2=C1N=CN2[C@@H]1O[C@H](COP(=O)([O-])[O-])[C@@H](O)[C@H]1O
- phosphate (MNXM9; chebi:43474), HO4P, charge -2, SMILES [H]OP(=O)([O-])[O-]
EC numbers: 6.5.1.7 (DNA ligase (ATP, ADP or GTP))

The same reaction in each source database:
- MetaCyc RXN-15712: a [DNA]-3'-hydroxyl + a 5'-phospho-[DNA] + ADP => a deoxyribonucleic acid + AMP + phosphate
